Piperidine (cpd01204) in ModelSEED biochemistry

formula C5H12N, charge 1, mass 85.0; SMILES C1CC[NH2+]CC1; InChIKey NQRYJNQNLNOLGT-UHFFFAOYSA-O

Synonyms: 1-piperidinium; Azacyclohexane; Hexahydropyridine; delta1-piperidinium; hexahydro-pyridine; hexahydropyridinium; piperidinium; piperidinium (1+)

KEGG C01746; MetaCyc PIPERIDINE; ChEBI 589779

Formed in:
- 2 H+ + Piperideine <=> Piperidine (rxn15922)
Consumed in:
- Piperidine + (E,E)-Piperoyl-CoA <=> CoA + H+ + Piperine (rxn02805, EC 2.3.1.145)
- Piperidine + (E,E)-Piperoyl-CoA => CoA + H+ (rxn46883, EC 2.3.1.145)